Coconut Oil (part 1 of 2)
Mesocricetus auratus, Comparative Toxicogenomics Database, MeSH D000074263

Interactions in context:
- [Coconut Oil co-treated with Cholesterol, Dietary] results in increased expression of APOA1 protein (PMID 15735083)
- [Coconut Oil co-treated with Cholesterol, Dietary co-treated with Cholic Acid] results in decreased activity of CAT protein (PMID 25381951)
- geraniol inhibits the reaction [[Coconut Oil co-treated with Cholesterol, Dietary co-treated with Cholic Acid] results in decreased activity of CAT protein] (PMID 25381951)
- [Coconut Oil co-treated with Cholesterol, Dietary co-treated with Cholic Acid] results in increased expression of CRP protein (PMID 25218494, 26004525)
- geraniol inhibits the reaction [[Coconut Oil co-treated with Cholesterol, Dietary co-treated with Cholic Acid] results in increased expression of CRP protein] (PMID 25218494, 26004525)
- [Coconut Oil co-treated with Cholesterol, Dietary co-treated with Cholic Acid] results in decreased activity of GSR protein (PMID 25381951)
- geraniol inhibits the reaction [[Coconut Oil co-treated with Cholesterol, Dietary co-treated with Cholic Acid] results in decreased activity of GSR protein] (PMID 25381951)
- [Coconut Oil co-treated with Cholesterol, Dietary co-treated with Cholic Acid] results in increased activity of HMGCR protein (PMID 25218494)
- geraniol inhibits the reaction [[Coconut Oil co-treated with Cholesterol, Dietary co-treated with Cholic Acid] results in increased activity of HMGCR protein] (PMID 25218494)
- [Coconut Oil co-treated with Cholesterol, Dietary co-treated with Cholic Acid] results in decreased activity of LCAT protein (PMID 25218494)
- geraniol inhibits the reaction [[Coconut Oil co-treated with Cholesterol, Dietary co-treated with Cholic Acid] results in decreased activity of LCAT protein] (PMID 25218494)
- [Coconut Oil co-treated with Cholesterol, Dietary co-treated with Cholic Acid] results in decreased activity of LPL protein (PMID 25218494)
- geraniol inhibits the reaction [[Coconut Oil co-treated with Cholesterol, Dietary co-treated with Cholic Acid] results in decreased activity of LPL protein] (PMID 25218494)
- [Coconut Oil co-treated with Cholesterol, Dietary co-treated with Cholic Acid] results in decreased expression of NFE2L2 protein (PMID 25381951)
- geraniol inhibits the reaction [[Coconut Oil co-treated with Cholesterol, Dietary co-treated with Cholic Acid] results in decreased expression of NFE2L2 protein] (PMID 25381951)

Effects on cell and tissue processes:
- [Coconut Oil co-treated with Cholesterol, Dietary co-treated with Cholic Acid] results in decreased cell redox homeostasis, in Liver (PMID 26004525)
- [Coconut Oil co-treated with Cholesterol, Dietary co-treated with Cholic Acid] results in decreased cell redox homeostasis, in Heart (PMID 26004525)
- [Coconut Oil co-treated with Cholesterol, Dietary co-treated with Cholic Acid] results in decreased cell redox homeostasis, in Aorta (PMID 26004525)
- [[Coconut Oil co-treated with Cholesterol, Dietary co-treated with Cholic Acid] results in decreased cell redox homeostasis] which results in decreased abundance of alpha-Tocopherol, in Liver (PMID 26004525)
- [[Coconut Oil co-treated with Cholesterol, Dietary co-treated with Cholic Acid] results in decreased cell redox homeostasis] which results in decreased abundance of alpha-Tocopherol, in Heart (PMID 26004525)
- [[Coconut Oil co-treated with Cholesterol, Dietary co-treated with Cholic Acid] results in decreased cell redox homeostasis] which results in decreased abundance of alpha-Tocopherol, in Aorta (PMID 26004525)
- [[Coconut Oil co-treated with Cholesterol, Dietary co-treated with Cholic Acid] results in decreased cell redox homeostasis] which results in decreased abundance of Ascorbic Acid, in Liver (PMID 26004525)
- [[Coconut Oil co-treated with Cholesterol, Dietary co-treated with Cholic Acid] results in decreased cell redox homeostasis] which results in decreased abundance of Ascorbic Acid, in Heart (PMID 26004525)
- [[Coconut Oil co-treated with Cholesterol, Dietary co-treated with Cholic Acid] results in decreased cell redox homeostasis] which results in decreased abundance of Ascorbic Acid, in Aorta (PMID 26004525)
- [[Coconut Oil co-treated with Cholesterol, Dietary co-treated with Cholic Acid] results in decreased cell redox homeostasis] which results in decreased abundance of Glutathione, in Liver (PMID 26004525)
- [[Coconut Oil co-treated with Cholesterol, Dietary co-treated with Cholic Acid] results in decreased cell redox homeostasis] which results in decreased abundance of Glutathione, in Heart (PMID 26004525)
- [[Coconut Oil co-treated with Cholesterol, Dietary co-treated with Cholic Acid] results in decreased cell redox homeostasis] which results in decreased abundance of Glutathione, in Aorta (PMID 26004525)
- geraniol inhibits the reaction [[Coconut Oil co-treated with Cholesterol, Dietary co-treated with Cholic Acid] results in decreased cell redox homeostasis], in Liver (PMID 26004525)
- geraniol inhibits the reaction [[Coconut Oil co-treated with Cholesterol, Dietary co-treated with Cholic Acid] results in decreased cell redox homeostasis], in Heart (PMID 26004525)
- geraniol inhibits the reaction [[Coconut Oil co-treated with Cholesterol, Dietary co-treated with Cholic Acid] results in decreased cell redox homeostasis], in Aorta (PMID 26004525)
- geraniol inhibits the reaction [[[Coconut Oil co-treated with Cholesterol, Dietary co-treated with Cholic Acid] results in decreased cell redox homeostasis] which results in decreased abundance of alpha-Tocopherol], in Liver (PMID 26004525)
- geraniol inhibits the reaction [[[Coconut Oil co-treated with Cholesterol, Dietary co-treated with Cholic Acid] results in decreased cell redox homeostasis] which results in decreased abundance of alpha-Tocopherol], in Heart (PMID 26004525)
- geraniol inhibits the reaction [[[Coconut Oil co-treated with Cholesterol, Dietary co-treated with Cholic Acid] results in decreased cell redox homeostasis] which results in decreased abundance of alpha-Tocopherol], in Aorta (PMID 26004525)
- geraniol inhibits the reaction [[[Coconut Oil co-treated with Cholesterol, Dietary co-treated with Cholic Acid] results in decreased cell redox homeostasis] which results in decreased abundance of Ascorbic Acid], in Liver (PMID 26004525)
- geraniol inhibits the reaction [[[Coconut Oil co-treated with Cholesterol, Dietary co-treated with Cholic Acid] results in decreased cell redox homeostasis] which results in decreased abundance of Ascorbic Acid], in Heart (PMID 26004525)
- geraniol inhibits the reaction [[[Coconut Oil co-treated with Cholesterol, Dietary co-treated with Cholic Acid] results in decreased cell redox homeostasis] which results in decreased abundance of Ascorbic Acid], in Aorta (PMID 26004525)
- geraniol inhibits the reaction [[[Coconut Oil co-treated with Cholesterol, Dietary co-treated with Cholic Acid] results in decreased cell redox homeostasis] which results in decreased abundance of Glutathione], in Liver (PMID 26004525)
- geraniol inhibits the reaction [[[Coconut Oil co-treated with Cholesterol, Dietary co-treated with Cholic Acid] results in decreased cell redox homeostasis] which results in decreased abundance of Glutathione], in Heart (PMID 26004525)
- geraniol inhibits the reaction [[[Coconut Oil co-treated with Cholesterol, Dietary co-treated with Cholic Acid] results in decreased cell redox homeostasis] which results in decreased abundance of Glutathione], in Aorta (PMID 26004525)
- [Coconut Oil co-treated with Cholesterol, Dietary co-treated with Cholic Acid] results in decreased cholesterol homeostasis, in Plasma (PMID 25218494, 25381951, 26004525)
- [Coconut Oil co-treated with Cholesterol, Dietary co-treated with Cholic Acid] results in decreased cholesterol homeostasis, in Liver (PMID 25218494)
- [Coconut Oil co-treated with Cholesterol, Dietary co-treated with Cholic Acid] results in decreased cholesterol homeostasis, in Heart (PMID 25218494)
- [Coconut Oil co-treated with Cholesterol, Dietary co-treated with Cholic Acid] results in decreased cholesterol homeostasis, in Aorta (PMID 25218494)
- [[Coconut Oil co-treated with Cholesterol, Dietary co-treated with Cholic Acid] results in decreased cholesterol homeostasis] which results in decreased abundance of Cholesterol, HDL, in Plasma (PMID 25381951)
- [[Coconut Oil co-treated with Cholesterol, Dietary co-treated with Cholic Acid] results in decreased cholesterol homeostasis] which results in increased abundance of Cholesterol, in Plasma (PMID 25218494, 26004525)
- [[Coconut Oil co-treated with Cholesterol, Dietary co-treated with Cholic Acid] results in decreased cholesterol homeostasis] which results in increased abundance of Cholesterol, in Liver (PMID 25218494)
- [[Coconut Oil co-treated with Cholesterol, Dietary co-treated with Cholic Acid] results in decreased cholesterol homeostasis] which results in increased abundance of Cholesterol, in Heart (PMID 25218494)
- [[Coconut Oil co-treated with Cholesterol, Dietary co-treated with Cholic Acid] results in decreased cholesterol homeostasis] which results in increased abundance of Cholesterol, in Aorta (PMID 25218494)
- [[Coconut Oil co-treated with Cholesterol, Dietary co-treated with Cholic Acid] results in decreased cholesterol homeostasis] which results in increased abundance of Cholesterol, LDL, in Plasma (PMID 25381951)
- geraniol inhibits the reaction [[Coconut Oil co-treated with Cholesterol, Dietary co-treated with Cholic Acid] results in decreased cholesterol homeostasis], in Plasma (PMID 25218494, 25381951, 26004525)
- geraniol inhibits the reaction [[Coconut Oil co-treated with Cholesterol, Dietary co-treated with Cholic Acid] results in decreased cholesterol homeostasis], in Liver (PMID 25218494)
- geraniol inhibits the reaction [[Coconut Oil co-treated with Cholesterol, Dietary co-treated with Cholic Acid] results in decreased cholesterol homeostasis], in Heart (PMID 25218494)
- geraniol inhibits the reaction [[Coconut Oil co-treated with Cholesterol, Dietary co-treated with Cholic Acid] results in decreased cholesterol homeostasis], in Aorta (PMID 25218494)
- geraniol inhibits the reaction [[[Coconut Oil co-treated with Cholesterol, Dietary co-treated with Cholic Acid] results in decreased cholesterol homeostasis] which results in decreased abundance of Cholesterol, HDL], in Plasma (PMID 25381951)
- geraniol inhibits the reaction [[[Coconut Oil co-treated with Cholesterol, Dietary co-treated with Cholic Acid] results in decreased cholesterol homeostasis] which results in increased abundance of Cholesterol], in Plasma (PMID 25218494, 26004525)
- geraniol inhibits the reaction [[[Coconut Oil co-treated with Cholesterol, Dietary co-treated with Cholic Acid] results in decreased cholesterol homeostasis] which results in increased abundance of Cholesterol], in Liver (PMID 25218494)
- geraniol inhibits the reaction [[[Coconut Oil co-treated with Cholesterol, Dietary co-treated with Cholic Acid] results in decreased cholesterol homeostasis] which results in increased abundance of Cholesterol], in Heart (PMID 25218494)
- geraniol inhibits the reaction [[[Coconut Oil co-treated with Cholesterol, Dietary co-treated with Cholic Acid] results in decreased cholesterol homeostasis] which results in increased abundance of Cholesterol], in Aorta (PMID 25218494)
- geraniol inhibits the reaction [[[Coconut Oil co-treated with Cholesterol, Dietary co-treated with Cholic Acid] results in decreased cholesterol homeostasis] which results in increased abundance of Cholesterol, LDL], in Plasma (PMID 25381951)
- [Coconut Oil co-treated with Cholesterol, Dietary co-treated with Cholic Acid] results in decreased fatty acid homeostasis, in Plasma (PMID 25218494, 26004525)
- [Coconut Oil co-treated with Cholesterol, Dietary co-treated with Cholic Acid] results in decreased fatty acid homeostasis, in Liver (PMID 25218494)
- [Coconut Oil co-treated with Cholesterol, Dietary co-treated with Cholic Acid] results in decreased fatty acid homeostasis, in Heart (PMID 25218494)
- [Coconut Oil co-treated with Cholesterol, Dietary co-treated with Cholic Acid] results in decreased fatty acid homeostasis, in Aorta (PMID 25218494)
- [[Coconut Oil co-treated with Cholesterol, Dietary co-treated with Cholic Acid] results in decreased fatty acid homeostasis] which results in increased abundance of Fatty Acids, Nonesterified, in Plasma (PMID 25218494, 26004525)
- [[Coconut Oil co-treated with Cholesterol, Dietary co-treated with Cholic Acid] results in decreased fatty acid homeostasis] which results in increased abundance of Fatty Acids, Nonesterified, in Liver (PMID 25218494)
- [[Coconut Oil co-treated with Cholesterol, Dietary co-treated with Cholic Acid] results in decreased fatty acid homeostasis] which results in increased abundance of Fatty Acids, Nonesterified, in Heart (PMID 25218494)
- [[Coconut Oil co-treated with Cholesterol, Dietary co-treated with Cholic Acid] results in decreased fatty acid homeostasis] which results in increased abundance of Fatty Acids, Nonesterified, in Aorta (PMID 25218494)
- geraniol inhibits the reaction [[Coconut Oil co-treated with Cholesterol, Dietary co-treated with Cholic Acid] results in decreased fatty acid homeostasis], in Plasma (PMID 25218494, 26004525)
- geraniol inhibits the reaction [[Coconut Oil co-treated with Cholesterol, Dietary co-treated with Cholic Acid] results in decreased fatty acid homeostasis], in Liver (PMID 25218494)
- geraniol inhibits the reaction [[Coconut Oil co-treated with Cholesterol, Dietary co-treated with Cholic Acid] results in decreased fatty acid homeostasis], in Heart (PMID 25218494)
- geraniol inhibits the reaction [[Coconut Oil co-treated with Cholesterol, Dietary co-treated with Cholic Acid] results in decreased fatty acid homeostasis], in Aorta (PMID 25218494)
- geraniol inhibits the reaction [[[Coconut Oil co-treated with Cholesterol, Dietary co-treated with Cholic Acid] results in decreased fatty acid homeostasis] which results in increased abundance of Fatty Acids, Nonesterified], in Plasma (PMID 25218494, 26004525)
- geraniol inhibits the reaction [[[Coconut Oil co-treated with Cholesterol, Dietary co-treated with Cholic Acid] results in decreased fatty acid homeostasis] which results in increased abundance of Fatty Acids, Nonesterified], in Liver (PMID 25218494)
- geraniol inhibits the reaction [[[Coconut Oil co-treated with Cholesterol, Dietary co-treated with Cholic Acid] results in decreased fatty acid homeostasis] which results in increased abundance of Fatty Acids, Nonesterified], in Heart (PMID 25218494)
- geraniol inhibits the reaction [[[Coconut Oil co-treated with Cholesterol, Dietary co-treated with Cholic Acid] results in decreased fatty acid homeostasis] which results in increased abundance of Fatty Acids, Nonesterified], in Aorta (PMID 25218494)
- [Coconut Oil co-treated with Cholesterol, Dietary] affects lipid homeostasis, in Plasma (PMID 15735083)
- [[Coconut Oil co-treated with Cholesterol, Dietary] affects lipid homeostasis] which results in increased abundance of Cholesterol, in Plasma (PMID 15735083)
- [[Coconut Oil co-treated with Cholesterol, Dietary] affects lipid homeostasis] which results in increased abundance of Triglycerides, in Plasma (PMID 15735083)
- [Coconut Oil co-treated with Cholesterol, Dietary co-treated with Cholic Acid] results in increased lipid oxidation, in Liver (PMID 25381951, 26004525)
- [Coconut Oil co-treated with Cholesterol, Dietary co-treated with Cholic Acid] results in increased lipid oxidation, in Heart (PMID 25381951, 26004525)
- [Coconut Oil co-treated with Cholesterol, Dietary co-treated with Cholic Acid] results in increased lipid oxidation, in Aorta (PMID 25381951, 26004525)
- [[Coconut Oil co-treated with Cholesterol, Dietary co-treated with Cholic Acid] results in increased lipid oxidation] which results in increased abundance of Lipid Peroxides, in Liver (PMID 25381951)
- [[Coconut Oil co-treated with Cholesterol, Dietary co-treated with Cholic Acid] results in increased lipid oxidation] which results in increased abundance of Lipid Peroxides, in Heart (PMID 25381951)
- [[Coconut Oil co-treated with Cholesterol, Dietary co-treated with Cholic Acid] results in increased lipid oxidation] which results in increased abundance of Lipid Peroxides, in Aorta (PMID 25381951)
- [[Coconut Oil co-treated with Cholesterol, Dietary co-treated with Cholic Acid] results in increased lipid oxidation] which results in increased abundance of Thiobarbituric Acid Reactive Substances, in Liver (PMID 25381951, 26004525)
- [[Coconut Oil co-treated with Cholesterol, Dietary co-treated with Cholic Acid] results in increased lipid oxidation] which results in increased abundance of Thiobarbituric Acid Reactive Substances, in Heart (PMID 25381951, 26004525)
- [[Coconut Oil co-treated with Cholesterol, Dietary co-treated with Cholic Acid] results in increased lipid oxidation] which results in increased abundance of Thiobarbituric Acid Reactive Substances, in Aorta (PMID 25381951, 26004525)
- geraniol inhibits the reaction [[Coconut Oil co-treated with Cholesterol, Dietary co-treated with Cholic Acid] results in increased lipid oxidation], in Liver (PMID 25381951, 26004525)
